L-cysteine(in) + L-phenylalanine(out) = L-cysteine(out) + L-phenylalanine(in)
Rhea reaction RHEA:71031

Left side:
- L-cysteine [L-cysteine zwitterion] (inside): CHEBI:35235; formula C3H7NO2S, charge 0; SMILES [NH3+][C@@H](CS)C(=O)[O-]
- L-phenylalanine [L-phenylalanine zwitterion] (outside): CHEBI:58095; formula C9H11NO2, charge 0; SMILES [NH3+][C@@H](Cc1ccccc1)C(=O)[O-]
Right side:
- L-cysteine [L-cysteine zwitterion] (outside): CHEBI:35235; formula C3H7NO2S, charge 0; SMILES [NH3+][C@@H](CS)C(=O)[O-]
- L-phenylalanine [L-phenylalanine zwitterion] (inside): CHEBI:58095; formula C9H11NO2, charge 0; SMILES [NH3+][C@@H](Cc1ccccc1)C(=O)[O-]
Reaction SMILES (left to right): [NH3+][C@@H](CS)C(=O)[O-].[NH3+][C@@H](CC1=CC=CC=C1)C(=O)[O-]>>[NH3+][C@@H](CS)C(=O)[O-].[NH3+][C@@H](CC1=CC=CC=C1)C(=O)[O-]
Status: approved, transport across a membrane, chemically balanced.

Enzymes curated in Swiss-Prot (9 proteins, 5 organisms):
- Homo sapiens (Human): SLC7A5, Large neutral amino acids transporter small subunit 1 (Q01650; experimental; PMID:11847106); SLC7A8, Large neutral amino acids transporter small subunit 2 (Q9UHI5; experimental; PMID:11847106)
- Mus musculus (Mouse): Slc7a8, Large neutral amino acids transporter small subunit 2 (Q9QXW9; by similarity); Slc7a5, Large neutral amino acids transporter small subunit 1 (Q9Z127; by similarity)
- Oryctolagus cuniculus (Rabbit): SLC7A5, Large neutral amino acids transporter small subunit 1 (Q7YQK4; by similarity); SLC7A8, Large neutral amino acids transporter small subunit 2 (Q9N1Q4; by similarity)
- Pongo abelii (Sumatran orangutan) (Pongo pygmaeus abelii): SLC7A8, Large neutral amino acids transporter small subunit 2 (Q5RAE3; by similarity)
- Rattus norvegicus (Rat): Slc7a5, Large neutral amino acids transporter small subunit 1 (Q63016; by similarity); Slc7a8, Large neutral amino acids transporter small subunit 2 (Q9WVR6; by similarity)

Literature: PMID:11847106
